dimerization, AHR/ARNT leads to Increase, COX-2 expression
Key event relationship 1350, AOP-Wiki
Upstream event: dimerization, AHR/ARNT
Downstream event: Increase, COX-2 expression

Taxa (evidence): Danio rerio (high), Oryzias latipes (high), Gallus gallus (low)
Life stages: Embryo (high), Development (high)
Sex: Unspecific (high)

Part of:
- Aryl hydrocarbon receptor activation leading to early life stage mortality, via increased COX-2 (AOP 21)

Description:
- The AhR/ARNT heterodimer is able to interact with dioxin-responsive elements (DREs) on the DNA causing the up-regulation in dioxin-responsive genes (Whitlock et al 1996).
- DREs in the promoter region of COX-2 allow the AhR/ARNT heterodimer to up-regulate expression of COX-2 (Degner et al 2007; Jonsson et al 2012).

Biological plausibility:
- Putative DREs have been identified in the promoter region of COX-2 in zebrafish and presumably exist in other species and taxa (Degner et al 2007; Jonsson et al 2012).
- DREs are well characterized and numerous other genes that have DREs in their promoter region are known to be up-regulated by the AhR/ARNT heterodimer (Denison et al 1988).

Empirical evidence:
- Expression of COX-2 is up-regulated in response to exposure to ligands that activate AhR causing dimerization with ARNT (Dong et al 2010; Teraoka et al 2008; 2014).
- Knockdown of ARNT1 prevents interaction of AhR with DREs and the up-regulation in dioxin-responsive genes (Antkiewicz et al 2006; Prasch et al 2004).
- Depletion of ARNT lessens or prevents interaction of AhR with DREs and the up-regulation in dioxin-responsive genes (Prasch et al 2004).
- However, expressions of COX-2 have not yet been investigated following targeted knockdown of either AhR or ARNT1 preventing dimerization and interaction with DREs.

Uncertainties and inconsistencies:
- In chicken (Gallus gallus), and presumably other species of birds, COX-2 is believed to be up-regulated by the AhR through non-genomic mechanisms that are independent of the AhR/ARNT heterodimer (Fujisawa et al 2014). DREs are not believed to be present in the promoter region of COX-2 in chicken (Fujisawa et al 2014).
- However, nothing is known regarding the presence or absence of DREs in the promoter region of COX-2 in species or taxa other than zebrafish.
- Amounts of COX-2 protein have not been investigated and therefore only increases in expressions of transcript are known.

Quantitative understanding:
- Limited dose-response information is available regarding dimerization of AhR/ARNT leading to increased expression of COX-2.
- In Japanese medaka (Oryzias latipes), abundance of transcript of COX-2 followed a dose-dependent increase to waterborne concentrations of the AhR agonist 2,3,7,8-tetrachlorodibenzo-p-dioxin (TCDD) (Dong et al 2010).

Taxonomic applicability:
- Dimerization of AhR/ARNT leading to increased expression of COX-2 has only been investigated in zebrafish, Japanese medaka, and chicken (Dong et al 2010; Teraoka et al 2008; 2014; Fugisawa et al 2014).
- Due to the presence of a functional AhR/ARNT pathway and COX-2 genes among all vertebrate taxa, it is acknowledged that this key event relationship is likely applicable to vertebrates in general and possibly some invertebrates.

References:
Antkiewicz, D.S.; Burns, C.G.; Carney, S.A.; Peterson, R.E.; Heideman, W. 2005. Heart malformation is an early response to TCDD in embryonic zebrafish. Toxicol. Sci. 84, 368-377.
Degner, S.C.; Kemp, M.Q.; Hockings, J.K.; Romagnolo, D.F. (2007). Cyclooxygenase-2 promoter activation by the aromatic hydrocarbon receptor in breast cancer MCF-7 cells: Repressive effects of conjugated linoleic acid. Nutri. Canc. 56 (2), 248-257.
Denison, M.S.; Fisher, J.M.; Whitlock, J.P. (1988). The DNA recognition site for the dioxin-Ah receptor complex, Nucleotide sequence and functional analysis. J. Biol. Chem. 263, 17221-17224.
Dong, W.; Matsumura, F.; Kullman, S.W. (2010). TCDD induced pericardial edema and relative COX-2 expression in medaka (Oryzias latipes) embryos. Toxicol. Sci. 118 (1), 213-223.
Fujisaw, N.; Nakayama, S.M.M.; Ikenaka, Y.; Ishizuka, M. 2014. TCDD-induced chick cardiotoxicity is abolished by a selective cyclooxygenase-2 (COX-2) inhibitor NS398. Arch. Toxicol. 88, 1739-1748.
Jonsson, M.E.; Kubota, A.; Timme-Laragy, A.R.; Woodin, B.; Stegeman, J.J. (2012). Ahr2-dependence of PCB126 effects on the swim bladder in relation to expression of CYP1 and cox-2 genes in developing zebrafish. Toxicol. Appl. Pharmacol. 265 (2), 166-174.
Prasch, A.L.; Teraoka, H.; Carney, S.A.; Dong, W.; Hiraga, T.; Stegeman, J.J.; Heideman, W.; Peterson, R.E. 2003. Toxicol. Sci. Aryl hydrocarbon receptor 2 mediated 2,3,7,8-tetrachlorodibenzo-p-dioxin developmental toxicity in zebrafish. 76 (1), 138-150.
Teraoka, H.; Kubota, A.; Kawai, Y.; Hiraga, T. (2008). Prostanoid signaling mediates circulation failure caused by TCDD in developing zebrafish. Interdis. Studies Environ. Chem. Biol. Resp. Chem. Pollut. 61-80.
Teraoka, H.; Okuno, Y.; Nijoukubo, D.; Yamakoshi, A.; Peterson, R.E.; Stegeman, J.J.; Kitazawa, T.; Hiraga, T.; Kubota, A. (2014). Involvement of COX2-thromboxane pathway in TCDD-induced precardiac edema in developing zebrafish. Aquat. Toxicol. 154, 19-25.
Whitlock, J.P.; Okino, S.T.; Dong, L.Q.; Ko, H.S.P.; Clarke Katzenberg, R.; Qiang, M.; Li, W. 1996. Induction of cytochrome P4501A1: a model for analyzing mammalian gene transcription. Faseb. J. 10, 809-818.